Organism: Escherichia coli K-12 MG1655
EC: 3.4.13.22
Location: Secreted (Probable)
General function: Involved in metallopeptidase activity
Specific function: Hydrolyzes D-Ala-D-Ala. May have a role in cell-wall turnover

Metabolites
D-Alanine; D-Alanyl-D-alanine; Water

Gene Ontology
Component: cell part; cell wall; external encapsulating structure
Function: catalytic activity; dipeptidase activity; exopeptidase activity; hydrolase activity; metallopeptidase activity; peptidase activity; peptidase activity, acting on L-amino acid peptides
Process: macromolecule metabolic process; metabolic process; protein metabolic process; proteolysis

References
PMID 9097039, PMID 9278503, PMID 16738553, PMID 9751644

Protein: D-alanyl-D-alanine dipeptidase (ddpX, b1488, UniProt P77790); also called D-Ala-D-Ala dipeptidase